SynGO synapse annotation of Rpl6
Organism: Mus musculus
Type: Gene Ontology causal activity model
Rationale: 14/5/2018 Pim rule: NAS_CPLX_1 rationale: Polyribosomes are present in dendritic spines (PMID:12165474, electron microscopy). RL6 is a generally accepted constituent of the ribosome. No functions of RL6 are known independent from the ribosomal complex. Inference to term 'ribosome (GO:0005840)' part_of 'postsynapse (GO:0098794)' is trivial. C_ref CC: PMID:12165474 (dendritic spine head) P_inf CC: SynGO ID #607 P_inf CC additional: - Bayes et al.(2012), PMID:23071613, TableS1, prep:psd - Distler et al.(2014), PMID:25211037, Table S1, prep:synapse - Collins et al.(2006), PMID:16635246, consensus, prep:psd Complex membership: RL6 protein is a fixed member of the 60S ribosomal subunit complex. - Shown in crystal structure (PMID:28138070, see Fig.1, name: el6) - GO annotations to 'structural constituent of ribosome' (ISO and IEA). Experimental description: Here we present a large-scale proteomic analysis of the postsynaptic proteome (PSP) of mouse brain. p.17
Gene products: Rpl6

Annotated activities:
1. activity of Rpl6 [author statement without traceable support: PMID 16635246]
   occurs in: ribosome (part of postsynapse) [PMID 16635246]